A KEGG ortholog group

Functional classification
KEGG Orthology (KO) > Brite Hierarchies > Protein families: metabolism > Polyketide biosynthesis proteins
Enzymes > 2. Transferases > 2.3  Acyltransferases > 2.3.1  Transferring groups other than aminoacyl groups > 2.3.1.329  this ortholog
Polyketide biosynthesis proteins > Nonribosomal peptide synthetase (NRPS) > Nonlinear NRPS > this ortholog

This ortholog is isonitrile lipopeptide synthase.
KEGG ortholog K28320
Symbol: mmaA
EC: 2.3.1.329

Genes in model organisms
Mycobacterium tuberculosis H37Rv: nrp

Cross-references
COG: COG1020

References
Chhabra A et al. Nonprocessive [2 + 2]e- off-loading reductase domains from mycobacterial nonribosomal peptide synthetases. Proc Natl Acad Sci U S A 109:5681-6 (2012) PMID:22451903
Harris NC et al. Biosynthesis of isonitrile lipopeptides by conserved nonribosomal peptide synthetase gene clusters in Actinobacteria. Proc Natl Acad Sci U S A 114:7025-7030 (2017) PMID:28634299
